acvr1l (ZFIN:ZDB-GENE-990415-9)
Organism: Danio rerio
Type: Gene Ontology causal activity model

Annotated activities:
- acvr1l has ATP binding [PMID 9566954]
- acvr1l acts causally upstream of or within cardiac atrium development [PMID 19232521]
- acvr1l acts causally upstream of or within dorsal convergence [PMID 17331724]
- acvr1l acts causally upstream of or within determination of left/right symmetry [PMID 9334285]
- acvr1l acts causally upstream of or within BMP signaling pathway [PMID 11222141]
- acvr1l acts causally upstream of or within determination of heart left/right asymmetry [PMID 21937597]
- acvr1l acts causally upstream of or within negative regulation of calcium-dependent cell-cell adhesion [PMID 17331724]
- acvr1l acts causally upstream of or within dorsal/ventral pattern formation [PMID 12601179]
- acvr1l acts causally upstream of or within protein phosphorylation [PMID 9566954]
- acvr1l acts causally upstream of or within mesoderm morphogenesis [PMID 11165484]
- acvr1l acts causally upstream of or within heart jogging [PMID 9334285]
- acvr1l acts causally upstream of or within vasculature development [PMID 11222141]
- acvr1l acts causally upstream of or within determination of left/right asymmetry in lateral mesoderm [PMID 21937597]
- acvr1l acts causally upstream of or within heart looping [PMID 17395172]
- acvr1l acts causally upstream of or within determination of ventral identity [PMID 18194657]
- acvr1l acts causally upstream of or within lateral mesoderm development [PMID 19232521]
- acvr1l acts causally upstream of or within anterior/posterior pattern specification [PMID 12482931]
- acvr1l acts causally upstream of or within embryonic caudal fin morphogenesis [PMID 11222141]
- acvr1l acts causally upstream of or within brain development [PMID 14648845]
- acvr1l acts causally upstream of or within cartilage development [PMID 14648845]
- acvr1l acts causally upstream of or within liver development [PMID 17507405]
- acvr1l acts causally upstream of or within embryonic heart tube development [PMID 18267096]
- acvr1l acts causally upstream of or within regulation of BMP signaling pathway [PMID 14648845]
- acvr1l acts causally upstream of or within determination of left/right asymmetry in diencephalon [PMID 21937597]
- acvr1l acts causally upstream of or within odontogenesis [PMID 11759004]
- acvr1l acts causally upstream of or within proepicardium development [PMID 20413782]
- acvr1l acts causally upstream of or within embryonic heart tube morphogenesis [PMID 9334285]
- acvr1l acts causally upstream of or within embryonic hemopoiesis [PMID 16527746]
- acvr1l acts causally upstream of or within central nervous system formation [PMID 11165484]
- acvr1l has protein binding [PMID 19377468]
- acvr1l has protein binding; input acvr1l [PMID 19377468]
Other statements:
- acvr1l (located in cell cortex) [PMID 18248203]
- acvr1l (located in cytoplasm) [PMID 18248203]
- acvr1l (located in plasma membrane) [PMID 9566954]
- acvr1l (part of BMP receptor complex) [PMID 19377468]